L-Pimaric acid (cpd08686) in ModelSEED biochemistry

formula C20H29O2, charge -1, mass 301.0; SMILES CC(C)C1=CC[C@H]2C(=C1)CCC1[C@](C)(C(=O)[O-])CCC[C@@]12C; InChIKey RWWVEQKPFPXLGL-RMGPQRKISA-M

Synonyms: Levopimaric acid; levopimaric acid

KEGG C11888; MetaCyc CPD-8708

Formed in:
- Levopimarinal => L-Pimaric acid (rxn04231)
- NADPH + O2 + levopimaradienal => H2O + NADP + L-Pimaric acid (rxn24975, EC 1.14.13.-)
- 2 O2 + 2 Reduced flavin + levopimaradienol <=> 3 H2O + 3 H+ + L-Pimaric acid + 2 Flavin (rxn42221)
- O2 + Reduced flavin + levopimaradienal <=> H2O + 2 H+ + L-Pimaric acid + Flavin (rxn43460)